# tetrahymanol synthase
EC 4.2.1.123
Class: Lyases > Carbon-oxygen lyases > Hydro-lyases
Systematic name: squalene hydro-lyase (tetrahymanol-forming)

Reaction
tetrahymanol = squalene + H2O

Reactions in KEGG
Squalene + H2O <=> Tetrahymanol (R02875)

Substrates
tetrahymanol

Products
squalene; H2O

Pathways
Sesquiterpenoid and triterpenoid biosynthesis (map00909)
Biosynthesis of secondary metabolites (map01110)

Comment
The reaction occurs in the reverse direction.

Orthologs
tetrahymanol synthase (THC1, K26054)

History
EC 4.2.1.123 created 2011

References
Saar J et al. Purification and some properties of the squalene-tetrahymanol cyclase from Tetrahymena thermophila. Biochim Biophys Acta 1075:93-101 (1991) PMID:1892870
Giner JL et al. Detection of 1,2-hydride shifts in the formation of euph-7-ene by the squalene-tetrahymanol cyclase of Tetrahymena pyriformis. Chem Commun (Camb) 3089-91 (2005) PMID:15959594
